Ortholog: NAD(P)H-quinone oxidoreductase subunit M
KEGG ortholog K05584
Symbol: ndhM
EC: 7.1.1.2

[Reactions catalysed]
  Ubiquinone + NADH + H+ + 4 H+ <=> Ubiquinol + NAD+ + 4 H+ (R11945)

[Pathways]
  Oxidative phosphorylation (map00190)
  Metabolic pathways (map01100)

[Modules]
  NAD(P)H:quinone oxidoreductase, chloroplasts and cyanobacteria (M00145)

[Functional classification]
  Enzymes > 7. Translocases > 7.1  Catalysing the translocation of protons > 7.1.1  Linked to oxidoreductase reactions > 7.1.1.2  NADH:ubiquinone reductase (H+-translocating)

[Genes in model organisms]
  Synechocystis sp. PCC 6803: slr1623

[Cross-references]
  GO: 0008137
